RHEA:28751: glycerol-3-phosphate dehydrogenase

Enzyme classification: EC 1.1.5.3, glycerol-3-phosphate dehydrogenase
Equation: ubiquinone-8 + sn-glycerol 3-phosphate = ubiquinol-8 + dihydroxyacetone phosphate
Participants:
- ubiquinone-8: CHEBI:61683; formula C49H74O4, charge 0; SMILES COC1=C(OC)C(=O)C(C/C=C(\C)CC/C=C(\C)CC/C=C(\C)CC/C=C(\C)CC/C=C(\C)CC/C=C(\C)CC/C=C(\C)CCC=C(C)C)=C(C)C1=O
- sn-glycerol 3-phosphate [sn-glycerol 3-phosphate(2−)]: CHEBI:57597; formula C3H7O6P, charge -2; SMILES O=P([O-])([O-])OC[C@H](O)CO
- ubiquinol-8: CHEBI:61682; formula C49H76O4, charge 0; SMILES COc1c(O)c(C)c(C/C=C(\C)CC/C=C(\C)CC/C=C(\C)CC/C=C(\C)CC/C=C(\C)CC/C=C(\C)CC/C=C(\C)CCC=C(C)C)c(O)c1OC
- dihydroxyacetone phosphate [glycerone phosphate(2−)]: CHEBI:57642; formula C3H5O6P, charge -2; SMILES O=C(CO)COP(=O)([O-])[O-]
Reaction SMILES (left to right): COC1=C(OC)C(=O)C(C/C=C(\C)CC/C=C(\C)CC/C=C(\C)CC/C=C(\C)CC/C=C(\C)CC/C=C(\C)CC/C=C(\C)CCC=C(C)C)=C(C)C1=O.O=P([O-])([O-])OC[C@H](O)CO>>COC1=C(O)C(C)=C(C/C=C(\C)CC/C=C(\C)CC/C=C(\C)CC/C=C(\C)CC/C=C(\C)CC/C=C(\C)CC/C=C(\C)CCC=C(C)C)C(O)=C1OC.O=C(CO)COP(=O)([O-])[O-]
Status: approved, chemically balanced.
Gene Ontology function: GO:0004368 glycerol-3-phosphate dehydrogenase (quinone) activity
Cross-references: EcoCyc GLYC3PDEHYDROG-RXN; MetaCyc GLYC3PDEHYDROG-RXN
Specific form of: a ubiquinone + sn-glycerol 3-phosphate = a ubiquinol + dihydroxyacetone phosphate (RHEA:28755)
